choloyl-CoA:glycine N-choloyltransferase
KEGG reaction R03718

Equation:
Choloyl-CoA + Glycine <=> CoA + Glycocholate

Compounds:
- CoA (C00010, C21H36N7O16P3S)
- Glycine (C00037, C2H5NO2)
- Choloyl-CoA (C01794, C45H74N7O20P3S)
- Glycocholate (C01921, C26H43NO6)

Substrate-product pairs:
- CoA / Choloyl-CoA (RC00004)
- Glycine / Glycocholate (RC00096)
- Choloyl-CoA / Glycocholate (RC02867)

Pathways:
- Primary bile acid biosynthesis (map00120)
- Metabolic pathways (map01100)

Modules:
- Conjugated bile acid biosynthesis, cholate => taurocholate/glycocholate (M00106)

Enzymes:
- bile acid-CoA:amino acid N-acyltransferase (EC 2.3.1.65)

Orthologs:
- bile acid-CoA:amino acid N-acyltransferase (BAAT, K00659): human BAAT

Cross-references:
- RHEA: 14004
